A KEGG ortholog group

[Pathways]
Ubiquitin mediated proteolysis (map04120)

[Diseases]
Bardet-Biedl syndrome (H00418)
Limb-girdle muscular dystrophy (H00593)

[Functional classification]
KEGG Orthology (KO) > Brite Hierarchies > Protein families: genetic information processing > Ubiquitin system
Enzymes > 2. Transferases > 2.3  Acyltransferases > 2.3.2  Aminoacyltransferases > 2.3.2.27  RING-type E3 ubiquitin transferase
Ubiquitin system > Ubiquitin ligases (E3) > Single Ring-finger type E3 > TRIM/RBCC proteins

Name of this ortholog: tripartite motif-containing protein 32
KEGG ortholog K10607
Symbol: TRIM32, HT2A
EC: 2.3.2.27

[Genes in model organisms]
Homo sapiens (human): TRIM32
Mus musculus (house mouse): Trim32
Rattus norvegicus (rat): Trim32
Danio rerio (zebrafish): trim32

[References]
Locke M et al. TRIM32 is an E3 ubiquitin ligase for dysbindin. Hum Mol Genet 18:2344-58 (2009) doi:10.1093/hmg/ddp167
